A drug group

Class:
* Metabolizing enzyme substrate
* DG01633  CYP3A/CYP3A4 substrate
* DG02913  CYP3A4 substrate

The drug group described above: Gepotidacin
KEGG drug group DG01998

Members:
* D10878  Gepotidacin (USAN/INN)
* D10879  Gepotidacin mesylate (USAN); Gepotidacin mesilate hydrate (JAN)  <US>

Comment:
* ATC code: J01XX13
